Lipid IV(A) biosynthesis in Nautilia profundicola (strain ATCC BAA-1463 / DSM 18972 / AmH)

Class: Glycolipid biosynthesis

Sub-pathway: lipid IV(A) from (3R)-3-hydroxytetradecanoyl-[acyl-carrier-protein] and UDP-N-acetyl-alpha-D-glucosamine
Step 1 of 6: Acyl-[acyl-carrier-protein]--UDP-N-acetylglucosamine O-acyltransferase, gene lpxA (NAMH_0038), UniProt B9L772, EC 2.3.1.129
  a (3R)-hydroxyacyl-[ACP] + UDP-N-acetyl-alpha-D-glucosamine = a UDP-3-O-[(3R)-3-hydroxyacyl]-N-acetyl-alpha-D-glucosamine + holo-[ACP] [RHEA:67812]
  Location: Cytoplasm
  Function: Involved in the biosynthesis of lipid A, a phosphorylated glycolipid that anchors the lipopolysaccharide to the outer membrane of the cell.
  Evidence for the pathway: by sequence model
Step 2 of 6: UDP-3-O-acyl-N-acetylglucosamine deacetylase, gene lpxC (NAMH_1547), UniProt B9L6E8, EC 3.5.1.108
  a UDP-3-O-[(3R)-3-hydroxyacyl]-N-acetyl-alpha-D-glucosamine + H2O = a UDP-3-O-[(3R)-3-hydroxyacyl]-alpha-D-glucosamine + acetate [RHEA:67816]
  Cofactors: Zn(2+)
  Function: Catalyzes the hydrolysis of UDP-3-O-myristoyl-N-acetylglucosamine to form UDP-3-O-myristoylglucosamine and acetate, the committed step in lipid A biosynthesis.
  Evidence for the pathway: by sequence model
